Drug: Macrogol 4000, sodium chloride, sodium bicarbonate and potassium chloride
KEGG drug D11174
Also called: Movicol (TN)

[Properties]
  Component: Macrogol 4000, Sodium chloride, Sodium bicarbonate, Potassium chloride

[Efficacy]
  Laxative

[Classification]
  Therapeutic category of drugs in Japan > 2  Agents affecting individual organs > 23  Digestive organ agents > 235  Purgatives, clysters > 2359  Others

[Comment]
  Therapeutic category: 2359
  Product: D11174<JP>

[Cross-references]
  PubChem: 376219098
